Organism: Rattus norvegicus
Source: PhosphoSitePlus regulatory sites

Modified sites with a known effect (1):
- S59 phosphorylation: WFYTRAAsTARHLYL | domain Ribosomal_S19e | function: molecular association, regulation | protein binding: RPS19BP1 (induced) | PMID 19200342

Protein: Rps19 (ribosomal protein S19)
Protein type: Ribosomal; Translation
UniProt: P17074
